Participants:
- cyathadiol: CHEBI:194346; formula C20H32O2, charge 0; SMILES CC(C)C1=C2[C@H]3CCC(CO)=C[C@H](O)[C@]3(C)CC[C@@]2(C)CC1
- reduced [NADPH--hemoprotein reductase]: GENERIC:11964; reactive part FMNH2 (CHEBI:57618)
- O2 [dioxygen]: CHEBI:15379; formula O2, charge 0; SMILES O=O
- cyathatriol: CHEBI:194349; formula C20H32O3, charge 0; SMILES CC(C)C1=C2[C@H]3C[C@@H](O)C(CO)=C[C@H](O)[C@]3(C)CC[C@@]2(C)CC1
- oxidized [NADPH--hemoprotein reductase]: GENERIC:11965; reactive part FMN (CHEBI:58210)
- H2O [water]: CHEBI:15377; formula H2O, charge 0; SMILES O
- H(+) [hydron]: CHEBI:15378; formula H, charge 1; SMILES [H+]
Reaction SMILES (left to right): [H][C@]12CCC(CO)=C[C@H](O)[C@]1(C)CC[C@@]1(C)CCC(C(C)C)=C12.CC1=C(C)C=C2C(=C1)NC1=C(NC(=O)NC1=O)N2C[C@H](O)[C@H](O)[C@H](O)COP(=O)([O-])[O-].O=O>>[H][C@]12C[C@@H](O)C(CO)=C[C@H](O)[C@]1(C)CC[C@@]1(C)CCC(C(C)C)=C12.CC1=C(C)C=C2C(=C1)/N=C1/C(=O)[N-]C(=O)N=C1N2C[C@H](O)[C@H](O)[C@H](O)COP(=O)([O-])[O-].[H]O[H].[H+]
Status: approved, chemically balanced.

Enzymes curated in Swiss-Prot (2 proteins, 1 organisms):
- Hericium erinaceus (Lion's mane mushroom) (Hydnum erinaceus): eriH, Short-chain dehydrogenase/reductase eriH (A0A1V0QSC6; physiological direction left-to-right; experimental; PMID:31535864); eriA, Cytochrome P450 monooxyhenase eriA (A0A1V0QSE7; physiological direction left-to-right; experimental; PMID:31535864)

Literature: PMID:31535864

These participants make up RHEA:75563: cyathadiol + reduced [NADPH--hemoprotein reductase] + O2 = cyathatriol + oxidized [NADPH--hemoprotein reductase] + H2O + H(+)
Cross-references: MetaCyc RXN-23533
